Drug: Pamidronate disodium (USP)
KEGG drug D00941
Also called: Pamidronate disodium hydrate (JAN); Pamidronate disodium pentahydrate; Aredia (TN)

Properties:
  Formula: C3H9NO7P2. 5H2O. 2Na
  Exact mass: 369.0178
  Mol weight: 369.11

Efficacy:
  Antihypercalcemia, Antiresorptive, Farnesylpyrophosphate synthetase inhibitor

Diseases:
  Paget's disease of bone

Targets:
  FDPS

Pathways of the targets:
  Terpenoid backbone biosynthesis (hsa00900)

Class:
  Musculo-skeletal system agent
  DG03232  Osteoporosis agent
  DG01600  Bisphosphonate

Classification:
  Anatomical Therapeutic Chemical (ATC) classification > M MUSCULO-SKELETAL SYSTEM > M05 DRUGS FOR TREATMENT OF BONE DISEASES > M05B DRUGS AFFECTING BONE STRUCTURE AND MINERALIZATION > M05BA Bisphosphonates > M05BA03 Pamidronic acid
  USP drug classification > Antineoplastics > Antineoplastic Adjuncts/Mitigators > Pamidronate
  USP drug classification > Metabolic Bone Disease Agents > Bisphosphonates > Pamidronate
  Therapeutic category of drugs in Japan > 3  Agents affecting metabolism > 39  Other agents affecting metabolism > 399  Miscellaneous > 3999  Others
  Drug groups > Musculo-skeletal system agent > DG03232  Osteoporosis agent > DG01600  Bisphosphonate > DG00782  Pamidronic acid
  Drug classes > Musculo-skeletal system agent > DG03232  Osteoporosis agent
  Target-based classification of drugs > Enzymes > Transferases (EC2) > Alkyl/Aryl transferases > FDPS

Comment:
  Therapeutic category: 3999
  ATC code: M05BA03
  Chemical structure group: DG00782
  Product (DG00782): D00941<JP/US>

Cross-references:
  CAS: 109552-15-0
  PubChem: 7848004
  ChEBI: 7904
  LigandBox: D00941
  J-GLOBAL: J1.631.466H
